protein kinase C gamma
Class: enzyme
Family: Alpha subfamily
Genes: human PRKCG; mouse Prkcg; rat Prkcg

Ligands:
1. Approved drug: ingenol mebutate (activator, activation; pKi 9.8; human; PMID 15126366)
2. 10-Me-Aplog-1 (activator, activation; pKi 8.3; human; PMID 22625994)
3. 7-hydroxystaurosporine (inhibitor, inhibition; pIC50 7.5; human; PMID 8022414)
4. Gö 6983 (inhibitor, inhibition; pIC50 8.2; human; PMID 8772178)
5. GF109203X (inhibitor, inhibition; pIC50 7.7; bovine; PMID 1874734)
6. Ro-32-0432 (inhibitor, inhibition; pIC50 7.4-7.4; bovine; PMID 8114006, 8373348)
7. balanol (inhibitor, inhibition; pIC50 8.0; human; PMID 8978850)
8. enzastaurin (inhibitor, inhibition; pIC50 5.7; human; PMID 12749884)
9. ruboxistaurin (inhibitor, inhibition; pIC50 6.5; human; PMID 8709095)